Pathway: UMP biosynthesis via salvage pathway
Organism: Clostridium kluyveri (strain NBRC 12016)

Class: Pyrimidine metabolism

Sub-pathway: UMP from uracil
Step 1 of 1: Uracil phosphoribosyltransferase, gene upp (CKR_3267), UniProt B9DX75, EC 2.4.2.9
  UMP + diphosphate = 5-phospho-alpha-D-ribose 1-diphosphate + uracil [RHEA:13017]
  Cofactors: Mg(2+)
  Regulation: Allosterically activated by GTP.
  Evidence for the pathway: by sequence model
